MNXR167476: sn-1-specific diacylglycerol lipase

Reaction: 2-(5Z,8Z,11Z,14Z-eicosatetraenoyl)-glycerol (MNXM1167) + H(+) (MNXM1) + octadecanoate (MNXM236) = 1-octadecanoyl-2-(5Z,8Z,11Z,14Z-eicosatetraenoyl)-sn-glycerol (MNXM49525) + H2O (WATER)
Mass and charge balanced.
Compounds:
- 2-(5Z,8Z,11Z,14Z-eicosatetraenoyl)-glycerol (MNXM1167; chebi:52392), C23H38O4, charge 0, SMILES CCCCC/C=C\C/C=C\C/C=C\C/C=C\CCCC(=O)OC(CO)CO
- H(+) (MNXM1; mnx:PROTON), H, charge 1, SMILES [H+]
- octadecanoate (MNXM236; chebi:25629), C18H35O2, charge -1, SMILES CCCCCCCCCCCCCCCCCC(=O)[O-]
- 1-octadecanoyl-2-(5Z,8Z,11Z,14Z-eicosatetraenoyl)-sn-glycerol (MNXM49525; chebi:75728), C41H72O5, charge 0, SMILES CCCCC/C=C\C/C=C\C/C=C\C/C=C\CCCC(=O)O[C@@H](CO)COC(=O)CCCCCCCCCCCCCCCCC
- H2O (WATER; mnx:WATER), H2O, charge 0, SMILES [H]O[H]
EC numbers: 3.1.1.116 (sn-1-specific diacylglycerol lipase)

The same reaction in each source database:
- MetaCyc RXN-20537: 1-stearoyl-2-arachidonoyl-sn-glycerol + H2O => 2-arachidonoylglycerol + stearate + H+
- Rhea 38507: 1-octadecanoyl-2-(5Z,8Z,11Z,14Z-eicosatetraenoyl)-sn-glycerol + H2O = 2-(5Z,8Z,11Z,14Z-eicosatetraenoyl)-glycerol + octadecanoate + H(+)
